Type: complex
Organism: Homo sapiens

Targets:
1. [this complex] up-regulates the quantity of ESCRT-0 complex (complex) by binding. PMID 22361144

Regulator: Early Endosome
Identifier: SIGNOR-C246
Members: RAB5B, RAB14, RAB22A, RAB21, 1-phosphatidyl-1D-myo-inositol 3-phosphate, RAB5A, RAB10, RBSN, RAB4A, EEA1